Drug group: Conjugated estrogen
KEGG drug group DG00465

Class:
  Hormonal agent
  DG01986  Estrogen
  DG01584  Estrogen receptor agonist
  Metabolizing enzyme substrate
  DG01633  CYP3A/CYP3A4 substrate
  DG02913  CYP3A4 substrate
  Transporter inhibitor
  DG02882  ABCB11 inhibitor

Members:
  D04070  Estrogens, conjugated (JAN/USP)  <JP/US>
  D05987  Synthetic conjugated estrogens, B (USAN)

Comment:
  ATC code: G03CA57
